Relations of Homo sapiens 6-(alpha-D-glucosaminyl)-1-phosphatidyl-1D-myo-inositol zwitterion in HumanCyc, through Pathway Commons
These relations were computed from reaction records, so a cited paper may support only one of the underlying steps.

6-(alpha-D-glucosaminyl)-1-phosphatidyl-1D-myo-inositol zwitterion is produced from 6-(N-acetyl-alpha-D-glucosaminyl)-1-phosphatidyl-1D-myo-inositol.
6-(alpha-D-glucosaminyl)-1-phosphatidyl-1D-myo-inositol zwitterion is used to produce 1,2-diacyl-sn-glycerol 3-phosphate; 1D-myo-inositol 2-ammonio-2-deoxy-alpha-D-glucopyranoside.